MNXR144146: RXN1F-444.c

Reaction: UDP + kaempferol 3-O-gentiobioside-7-O-rhamnoside + H(+) = UDP-alpha-D-glucose + kaempferol 3-O-beta-D-glucopyranosyl-7-O-alpha-L-rhamnopyranoside
Mass and charge balanced.
Compounds:
- UDP (MNXM1102128; chebi:58223), C9H11N2O12P2, charge -3, SMILES O=C1C=CN([C@@H]2O[C@H](COP(=O)([O-])OP(=O)([O-])[O-])[C@@H](O)[C@H]2O)C(=O)N1
- kaempferol 3-O-gentiobioside-7-O-rhamnoside (MNXM1370396; chebi:133218), C33H40O20, charge 0, SMILES C[C@@H]1O[C@@H](OC2=CC3=C(C(=O)C(O[C@@H]4O[C@H](CO[C@@H]5O[C@H](CO)[C@@H](O)[C@H](O)[C@H]5O)[C@@H](O)[C@H](O)[C@H]4O)=C(C4=CC=C(O)C=C4)O3)C(O)=C2)[C@H](O)[C@H](O)[C@H]1O
- H(+) (MNXM1; mnx:PROTON), H, charge 1, SMILES [H+]
- UDP-alpha-D-glucose (MNXM1364019; chebi:58885), C15H22N2O17P2, charge -2, SMILES O=C1C=CN([C@@H]2O[C@H](COP(=O)([O-])OP(=O)([O-])O[C@H]3O[C@H](CO)[C@@H](O)[C@H](O)[C@H]3O)[C@@H](O)[C@H]2O)C(=O)N1
- kaempferol 3-O-beta-D-glucopyranosyl-7-O-alpha-L-rhamnopyranoside (MNXM1370944; chebi:68882), C27H30O15, charge 0, SMILES C[C@@H]1O[C@@H](OC2=CC(O)=C3C(=O)C(O[C@@H]4O[C@H](CO)[C@@H](O)[C@H](O)[C@H]4O)=C(C4=CC=C(O)C=C4)OC3=C2)[C@H](O)[C@H](O)[C@H]1O
EC numbers: 2.4.1

The same reaction in each source database:
- MetaCyc RXN1F-444: UDP-alpha-D-glucose + kaempferol-3-O-beta-D-glucopyranoside-7-O-alpha-L-rhamnopyranoside => kaempferol-3-O-beta-gentiobioside-7-O-alpha-L-rhamnoside + UDP + H+
- ModelSEED rxn26522 (RXN1F-444.c): kaempferol-3-O-glucopyranoside-7-O-rhamnopyranoside + UDP-GLUCOSE = UDP + kaempferol-3-O-[glucopyranosyl(1-6)glucopyranoside]-7-O-rhamnopyranoside
- ModelSEED rxn26523 (RXN1F-444.c.metaexp.CPD-12575): UDP-glucose + kaempferol-3-O-glucopyranoside-7-O-rhamnopyranoside = UDP + kaempferol-3-O-[glucopyranosyl(1-6)glucopyranoside]-7-O-rhamnopyranoside
